Organism: Homo sapiens
Source: UniProt tissue, tissue

Members (3):
ALYREF, FYTTD1, LUZP4

Category: A wide variety of cancer types